Organism: Escherichia coli str. K-12 substr. MG1655
Source: Abasy Atlas
Method: natural decomposition of the regulatory network into locally independent modules

Genes:
- mhpA: 3-(3-hydroxyphenyl)propionate 2-hydroxylase
- mhpB: 3-(2,3-dihydroxyphenyl)propionate dioxygenase monomer
- mhpC: 2-hydroxy-6-ketonona-2,4-dienedioate hydrolase
- mhpD
- mhpE: 4-hydroxy-2-ketovalerate aldolase
- mhpF: acetaldehyde dehydrogenase 2
- mhpR: MhpR transcriptional activator

Regulatory module: Module M20: 3-phenylpropionate catabolic process
Enriched processes: 3-phenylpropionate catabolic process (GO:0019380, q = 8.3e-12); aromatic compound catabolic process (GO:0019439, q = 3.5e-06); 3-(3-hydroxy)phenylpropionate catabolic process (GO:0019622, q = 1.0e-06); secondary metabolite biosynthetic process (GO:0044550, q = 4.8e-02); phenylpropanoid catabolic process (GO:0046271, q = 1.8e-04)
